EC 2.3.1.136: polysialic-acid O-acetyltransferase

Reaction catalysed:
- [N-acetyl-alpha-D-neuraminosyl-(2->8)](n) + n acetyl-CoA = [O(7),N-diacetyl-alpha-D-neuraminosyl-(2->8)](n) + n CoA
- [N-acetyl-alpha-D-neuraminosyl-(2->8)](n) + n acetyl-CoA = [N,O(9)-diacetyl-alpha-D-neuraminosyl-(2->8)](n) + n CoA
Comments:
- Acts only on substrates containing more than 14 sialosyl residues.
- Catalyzes the modification of capsular polysaccharides in some strains of Escherichia coli.
Class: Transferases (EC 2.-.-.-) > Acyltransferases (EC 2.3.-.-) > Transferring groups other than amino-acyl groups (EC 2.3.1.-)
Rhea reactions: [N-acetyl-alpha-D-neuraminosyl-(2->8)](n) + n acetyl-CoA = [O(7),N-diacetyl-alpha-D-neuraminosyl-(2->8)](n) + n CoA (RHEA:11604); [N-acetyl-alpha-D-neuraminosyl-(2->8)](n) + n acetyl-CoA = [N,O(9)-diacetyl-alpha-D-neuraminosyl-(2->8)](n) + n CoA (RHEA:11608)

Swiss-Prot proteins (1 in 1 organisms):
- Escherichia coli O1:K1 / APEC: neuO (A1ADJ6)
